# Metabolic pathways (part 26 of 40)
KEGG reference pathway map01100

Further reactions:
- D-Ribulose 5-phosphate <=> D-Ribulose. Reaction R01526: ATP + D-Ribulose <=> ADP + D-Ribulose 5-phosphate [EC 2.7.1.16, 2.7.1.47]. Catalysed by L-ribulokinase (araB, K00853); D-ribulokinase (rbtK, FGGY, K00875); D-ribulokinase (XK1, psk, K22935); ribulokinase (K24707).
- D-Ribulose <=> Ribitol. Reaction R01892: Ribitol + 2 Ferricytochrome c <=> D-Ribulose + 2 Ferrocytochrome c + 2 H+ [EC 1.1.2.2]. Enzyme: mannitol dehydrogenase (cytochrome).
- D-Ribulose <=> Ribitol. Reaction R01895: Ribitol + NAD+ <=> D-Ribulose + NADH + H+ [EC 1.1.1.56]. Catalysed by ribitol 2-dehydrogenase (rbtD, K00039).
- GTP <=> GMP. Reaction R00426: GTP + H2O <=> GMP + Diphosphate [EC 3.6.1.9, 3.6.1.8, 3.6.1.-]. Catalysed by ectonucleotide pyrophosphatase/phosphodiesterase family member 1/3 (ENPP1_3, CD203, K01513); nucleoside triphosphate diphosphatase (mazG, K04765).
- GMP <=> GDP. Reaction R00328: GDP + H2O <=> GMP + Orthophosphate [EC 3.6.1.42, 3.6.1.5, 3.6.1.6]. Catalysed by apyrase (ENTPD1_3_8, CD39, K01510); ectonucleoside triphosphate diphosphohydrolase 5/6 (ENTPD5_6, K01511); soluble calcium-activated nucleotidase 1 (CANT1, K12304); ectonucleoside triphosphate diphosphohydrolase 4 (ENTPD4, LALP70, K12305); apyrase (APY, K14641); Golgi apyrase (YND1, K14642).
- GDP <=> GTP. Reaction R00335: GTP + H2O <=> GDP + Orthophosphate [EC 3.6.1.5, 3.6.5.1, 3.6.5.2, 3.6.5.3, 3.6.5.4, 3.6.5.5, 3.6.5.6]. Catalysed by apyrase (ENTPD1_3_8, CD39, K01510); apyrase (APY, K14641); Golgi apyrase (YND1, K14642).
- GTP <=> Guanosine 3'-diphosphate 5'-triphosphate. Reaction R00429: ATP + GTP <=> AMP + Guanosine 3'-diphosphate 5'-triphosphate [EC 2.7.6.5]. Catalysed by GTP pyrophosphokinase (relA, K00951); GTP diphosphokinase / guanosine-3',5'-bis(diphosphate) 3'-diphosphatase (spoT, K01139); GTP pyrophosphokinase (K07816).
- Guanosine 3'-diphosphate 5'-triphosphate <=> Guanosine 3',5'-bis(diphosphate). Reaction R03409: Guanosine 3'-diphosphate 5'-triphosphate + H2O <=> Guanosine 3',5'-bis(diphosphate) + Orthophosphate [EC 3.6.1.11, 3.6.1.40]. Catalysed by exopolyphosphatase (PRUNE, PPX1, K01514); exopolyphosphatase / guanosine-5'-triphosphate,3'-diphosphate pyrophosphatase (ppx-gppA, K01524).
- Guanosine 3',5'-bis(diphosphate) <=> GDP. Reaction R00336: Guanosine 3',5'-bis(diphosphate) + H2O <=> GDP + Diphosphate [EC 3.1.7.2]. Catalysed by GTP diphosphokinase / guanosine-3',5'-bis(diphosphate) 3'-diphosphatase (spoT, K01139); guanosine-3',5'-bis(diphosphate) 3'-pyrophosphohydrolase (HDDC3, K21138).
- GDP <=> GTP. Reaction R00430: GTP + Pyruvate <=> GDP + Phosphoenolpyruvate [EC 2.7.1.40]. Catalysed by pyruvate kinase (PK, pyk, K00873); pyruvate kinase isozymes R/L (PKLR, K12406).
- GTP <=> 3',5'-Cyclic GMP. Reaction R00434: GTP <=> 3',5'-Cyclic GMP + Diphosphate [EC 4.6.1.1, 4.6.1.2]. Catalysed by adenylate cyclase (K01768); guanylate cyclase, other (K01769); adenylate cyclase, class 1 (cyaA, K05851); adenylate cyclase, class 2 (cyaB, K05873); adenylate cyclase 1 (ADCY1, K08041); adenylate cyclase 2 (ADCY2, K08042); adenylate cyclase 3 (ADCY3, K08043); adenylate cyclase 4 (ADCY4, K08044); adenylate cyclase 5 (ADCY5, K08045); adenylate cyclase 6 (ADCY6, K08046); adenylate cyclase 7 (ADCY7, K08047); adenylate cyclase 8 (ADCY8, K08048); adenylate cyclase 9 (ADCY9, K08049); anthrax edema toxin adenylate cyclase (cyaA, K11029); adenylate cyclase 10 (ADCY10, K11265); guanylate cyclase soluble subunit alpha (GUCY1A, K12318); guanylate cyclase soluble subunit beta (GUCY1B, K12319); heat-stable enterotoxin receptor (GUCY2C, K12320); guanylate cyclase 2D/E (GUCY2D_E, K12321); guanylate cyclase 2F (GUCY2F, K12322); atrial natriuretic peptide receptor 1 (NPR1, ANPRA, K12323); atrial natriuretic peptide receptor 2 (NPR2, ANPRB, K12324); guanylate cyclase 2G (GUCY2G, K22600); phytosulfokine receptor 1 (PSKR1, K27625); leucine-rich repeat receptor-like protein kinase PEPR (PEPR, K28089); guanylate cyclase (GC1, K29022).
- 3',5'-Cyclic GMP <=> GMP. Reaction R01234: 3',5'-Cyclic GMP + H2O <=> GMP [EC 3.1.4.17, 3.1.4.35]. Catalysed by 3',5'-cyclic-nucleotide phosphodiesterase (cpdP, K01120); rod cGMP-specific 3',5'-cyclic phosphodiesterase subunit alpha (PDE6A, K08718); cGMP-inhibited 3',5'-cyclic phosphodiesterase B (PDE3B, K13296); dual 3',5'-cyclic-AMP and -GMP phosphodiesterase 11 (PDE11, K13298); calcium/calmodulin-dependent 3',5'-cyclic nucleotide phosphodiesterase (PDE1, K13755); rod cGMP-specific 3',5'-cyclic phosphodiesterase subunit beta (PDE6B, K13756); cone cGMP-specific 3',5'-cyclic phosphodiesterase subunit alpha' (PDE6C, K13757); retinal rod rhodopsin-sensitive cGMP 3',5'-cyclic phosphodiesterase subunit delta (PDE6D, K13758); retinal rod rhodopsin-sensitive cGMP 3',5'-cyclic phosphodiesterase subunit gamma (PDE6G, K13759); retinal cone rhodopsin-sensitive cGMP 3',5'-cyclic phosphodiesterase subunit gamma (PDE6H, K13760); high affinity cGMP-specific 3',5'-cyclic phosphodiesterase 9 (PDE9, K13761); cGMP-specific 3',5'-cyclic phosphodiesterase (PDE5, K13762); cGMP-specific 3',5'-cyclic phosphodiesterase, invertebrate (PDE6N, K13763); cGMP-dependent 3',5'-cyclic phosphodiesterase (PDE2A, K18283); cAMP and cAMP-inhibited cGMP 3',5'-cyclic phosphodiesterase 10 (PDE10, K18438); cGMP-inhibited 3',5'-cyclic phosphodiesterase A (PDE3A, K19021); 3',5'-cyclic-nucleotide phosphodiesterase (K07097).
- GMP <=> Guanosine. Reaction R01228: ATP + Guanosine <=> ADP + GMP [EC 2.7.1.73]. Catalysed by inosine kinase (gsk, K00892); nucleoside kinase (K22026).
- Guanosine <=> Guanine. Reaction R01677: Guanosine + H2O <=> Guanine + D-Ribose [EC 3.2.2.1, 3.2.2.8]. Catalysed by purine nucleosidase (K01239).
- Guanine <=> GMP. Reaction R01229: GMP + Diphosphate <=> Guanine + 5-Phospho-alpha-D-ribose 1-diphosphate [EC 2.4.2.22, 2.4.2.8]. Catalysed by hypoxanthine phosphoribosyltransferase (hprT, hpt, K00760); xanthine phosphoribosyltransferase (gpt, K00769); xanthine phosphoribosyltransferase (xpt, K03816); bifunctional protein TilS/HprT (tilS-hprT, K15780); hypoxanthine phosphoribosyltransferase (HPT1, K19836).
- Guanosine <=> Xanthosine. Reaction R02145: Guanosine + H2O <=> Xanthosine + Ammonia [EC 3.5.4.15]. Catalysed by guanosine deaminase (GSDA, K28932).
- Xanthosine <=> Xanthine. Reaction R02143: Xanthosine + H2O <=> Xanthine + D-Ribose [EC 3.2.2.1]. Catalysed by purine nucleosidase (K01239).
- Xanthine <=> 5-Ureido-4-imidazole carboxylate. Reaction R02141: Xanthine + H2O <=> 5-Ureido-4-imidazole carboxylate [EC 3.5.2.-].
- 5-Ureido-4-imidazole carboxylate <=> 5-Amino-4-imidazole carboxylate. Reaction R04857: 5-Ureido-4-imidazole carboxylate + H2O <=> 5-Amino-4-imidazole carboxylate + Ammonia + CO2 [EC 3.5.3.-].
- Xanthine <=> Xanthosine 5'-phosphate. Reaction R02142: Xanthosine 5'-phosphate + Diphosphate <=> Xanthine + 5-Phospho-alpha-D-ribose 1-diphosphate [EC 2.4.2.22, 2.4.2.8]. Catalysed by hypoxanthine phosphoribosyltransferase (hprT, hpt, K00760); xanthine phosphoribosyltransferase (gpt, K00769); xanthine phosphoribosyltransferase (xpt, K03816); bifunctional protein TilS/HprT (tilS-hprT, K15780); hypoxanthine phosphoribosyltransferase (HPT1, K19836).
- Xanthosine 5'-phosphate <=> Xanthosine. Reaction R02719: Xanthosine 5'-phosphate + H2O <=> Xanthosine + Orthophosphate [EC 3.1.3.5]. Catalysed by 5'-nucleotidase (K01081); 5'-nucleotidase (nagD, K02566); 5'/3'-nucleotidase (surE, K03787); 2',3'-cyclic-nucleotide 2'-phosphodiesterase / 3'-nucleotidase / 5'-nucleotidase (yfkN, K08693); 5'-nucleotidase / UDP-sugar diphosphatase (ushA, K11751); 5'-nucleotidase (NT5E, CD73, K19970).
- Xanthosine <=> Xanthine. Reaction R02297: Xanthosine + Orthophosphate <=> Xanthine + alpha-D-Ribose 1-phosphate [EC 2.4.2.1, 2.4.2.-]. Catalysed by purine-nucleoside phosphorylase (punA, PNP, K03783); purine-nucleoside phosphorylase (deoD, K03784); purine/pyrimidine-nucleoside phosphorylase (ppnP, K09913).
- Xanthine <=> 3-Methylxanthine. Reaction R07967: 3-Methylxanthine + NADH + H+ + Oxygen <=> Xanthine + NAD+ + Formaldehyde + H2O [EC 1.14.13.179]. Catalysed by methylxanthine N3-demethylase (ndmB, K21723).
- 3-Methylxanthine <=> Theophylline. Reaction R07973: Theophylline + NADH + H+ + Oxygen <=> 3-Methylxanthine + NAD+ + Formaldehyde + H2O [EC 1.14.13.178]. Catalysed by methylxanthine N1-demethylase (ndmA, K21722).
- Theophylline <=> Caffeine. Reaction R07971: Caffeine + NADH + H+ + Oxygen <=> Theophylline + NAD+ + Formaldehyde + H2O [EC 1.13.12.-].
- Theophylline <=> Caffeine. Reaction R07972: Caffeine + NADPH + H+ + Oxygen <=> Theophylline + NADP+ + Formaldehyde + H2O [EC 1.13.12.-].
- 3-Methylxanthine <=> Theophylline. Reaction R07974: Theophylline + NADPH + H+ + Oxygen <=> 3-Methylxanthine + NADP+ + Formaldehyde + H2O [EC 1.14.13.178]. Catalysed by methylxanthine N1-demethylase (ndmA, K21722).
- Xanthine <=> 3-Methylxanthine. Reaction R07968: 3-Methylxanthine + NADPH + H+ + Oxygen <=> Xanthine + NADP+ + Formaldehyde + H2O [EC 1.14.13.179]. Catalysed by methylxanthine N3-demethylase (ndmB, K21723).
- Xanthine <=> 1-Methylxanthine. Reaction R07969: 1-Methylxanthine + NADH + H+ + Oxygen <=> Xanthine + NAD+ + Formaldehyde + H2O [EC 1.14.13.178]. Catalysed by methylxanthine N1-demethylase (ndmA, K21722).
- 1-Methylxanthine <=> 1,7-Dimethylxanthine. Reaction R07943: 1,7-Dimethylxanthine <=> 1-Methylxanthine [EC 1.14.14.1]. Catalysed by cytochrome P450 family 1 subfamily A2 (CYP1A2, K07409).
- Reaction R07940: 1,7-Dimethylxanthine <=> 5-Acetylamino-6-formylamino-3-methyluracil [EC 2.3.1.5]. Catalysed by arylamine N-acetyltransferase (nat, K00622).
- Reaction R07945: 1,7-Dimethylxanthine <=> 1,7-Dimethyluric acid [EC 1.14.14.1, 1.14.14.-]. Catalysed by cytochrome P450 family 1 subfamily A2 (CYP1A2, K07409); cytochrome P450 family 2 subfamily A6 (CYP2A6, K17683).
- 1,7-Dimethylxanthine <=> 1,7-Dimethyluric acid. Reaction R07977: 1,7-Dimethylxanthine + Oxygen + H2O <=> 1,7-Dimethyluric acid + Hydrogen peroxide [EC 1.17.3.2]. Catalysed by xanthine dehydrogenase/oxidase (XDH, K00106).
- 1-Methylxanthine <=> 1,7-Dimethylxanthine. Reaction R07959: 1,7-Dimethylxanthine + NADH + H+ + Oxygen <=> 1-Methylxanthine + NAD+ + Formaldehyde + H2O [EC 1.13.12.-].
- 1-Methylxanthine <=> 1,7-Dimethylxanthine. Reaction R07960: 1,7-Dimethylxanthine + NADPH + H+ + Oxygen <=> 1-Methylxanthine + NADP+ + Formaldehyde + H2O [EC 1.13.12.-].
- 1-Methylxanthine <=> Theophylline. Reaction R07975: Theophylline + NADH + H+ + Oxygen <=> 1-Methylxanthine + NAD+ + Formaldehyde + H2O [EC 1.14.13.179]. Catalysed by methylxanthine N3-demethylase (ndmB, K21723).
- 1-Methylxanthine <=> Theophylline. Reaction R07976: Theophylline + NADPH + H+ + Oxygen <=> 1-Methylxanthine + NADP+ + Formaldehyde + H2O [EC 1.14.13.179]. Catalysed by methylxanthine N3-demethylase (ndmB, K21723).
- Xanthine <=> 1-Methylxanthine. Reaction R07970: 1-Methylxanthine + NADPH + H+ + Oxygen <=> Xanthine + NADP+ + Formaldehyde + H2O [EC 1.14.13.178]. Catalysed by methylxanthine N1-demethylase (ndmA, K21722).
- Xanthosine <=> 7-Methylxanthosine. Reaction R07917: S-Adenosyl-L-methionine + Xanthosine <=> S-Adenosyl-L-homocysteine + 7-Methylxanthosine [EC 2.1.1.158]. Catalysed by 7-methylxanthosine synthase (XMT, K12729).
- 7-Methylxanthosine <=> 7-Methylxanthine. Reaction R07918: 7-Methylxanthosine + H2O <=> 7-Methylxanthine + D-Ribose [EC 3.2.2.25]. Enzyme: N-methyl nucleosidase.
- 7-Methylxanthine <=> Theobromine. Reaction R07919: S-Adenosyl-L-methionine + 7-Methylxanthine <=> S-Adenosyl-L-homocysteine + Theobromine [EC 2.1.1.159, 2.1.1.160]. Catalysed by theobromine synthase (MXMT, K12730); caffeine synthase (DXMT, K12731).
- Theobromine <=> Caffeine. Reaction R07920: S-Adenosyl-L-methionine + Theobromine <=> S-Adenosyl-L-homocysteine + Caffeine [EC 2.1.1.160]. Catalysed by caffeine synthase (DXMT, K12731).
- GTP <=> dGTP. Reaction R02020: dGTP + Thioredoxin disulfide + H2O <=> GTP + Thioredoxin [EC 1.17.4.2]. Catalysed by ribonucleotide reductase, class II (nrdJ, K00524); ribonucleoside-triphosphate reductase (thioredoxin) (rtpR, K00527).
- dGTP <=> dGMP. Reaction R01855: dGTP + H2O <=> dGMP + Diphosphate [EC 3.6.1.-]. Catalysed by Cyanophage dATP/dGTP diphosphohydrolase (mazZ, K25500); XTP/dITP diphosphohydrolase (rdgB, ITPA, K01519).
- dGTP <=> Deoxyguanosine. Reaction R01856: dGTP + H2O <=> Deoxyguanosine + Triphosphate [EC 3.1.5.1]. Catalysed by dGTPase (dgt, K01129).
- Deoxyguanosine <=> dGMP. Reaction R01967: ATP + Deoxyguanosine <=> ADP + dGMP [EC 2.7.1.113, 2.7.1.145]. Catalysed by deoxycitidine/deoxyadenosine/deoxyguanosine kinase (DCK, K00893); deoxyguanosine kinase (DGUOK, K00904); deoxynucleoside kinase (dnk, K05961); deoxyguanosine kinase (dgk, K15518); deoxyguanosine kinase (dgk2, K25641).
- Deoxyguanosine <=> dGMP. Reaction R01968: dGMP + H2O <=> Deoxyguanosine + Orthophosphate [EC 3.1.3.5, 3.1.3.89]. Catalysed by 5'-nucleotidase (K01081); 5'-nucleotidase (nagD, K02566); 5'/3'-nucleotidase (surE, K03787); 5'-nucleotidase (yfdR, K06952); 5'-deoxynucleotidase (YGK1, HDDC2, K07023); 2',3'-cyclic-nucleotide 2'-phosphodiesterase / 3'-nucleotidase / 5'-nucleotidase (yfkN, K08693); 5'-deoxynucleotidase (yfbR, K08722); 5'-nucleotidase / UDP-sugar diphosphatase (ushA, K11751); 5'-nucleotidase (NT5E, CD73, K19970).
- Deoxyguanosine <=> Guanine. Reaction R01969: Deoxyguanosine + Orthophosphate <=> Guanine + 2-Deoxy-D-ribose 1-phosphate [EC 2.4.2.1, 2.4.2.4]. Catalysed by purine-nucleoside phosphorylase (punA, PNP, K03783); purine-nucleoside phosphorylase (deoD, K03784).
- GTP <=> 2-Amino-5-formylamino-6-(5-phospho-D-ribosylamino)pyrimidin-4(3H)-one. Reaction R07306: GTP + 3 H2O <=> 2-Amino-5-formylamino-6-(5-phospho-D-ribosylamino)pyrimidin-4(3H)-one + 2 Orthophosphate [EC 3.5.4.29]. Catalysed by GTP cyclohydrolase IIa (gch3, K08096).
- 2-Amino-5-formylamino-6-(5-phospho-D-ribosylamino)pyrimidin-4(3H)-one <=> 2,5-Diamino-6-(5-phospho-D-ribosylamino)pyrimidin-4(3H)-one. Reaction R09374: 2-Amino-5-formylamino-6-(5-phospho-D-ribosylamino)pyrimidin-4(3H)-one + H2O <=> 2,5-Diamino-6-(5-phospho-D-ribosylamino)pyrimidin-4(3H)-one + Formate [EC 3.5.1.102]. Catalysed by 2-amino-5-formylamino-6-ribosylaminopyrimidin-4(3H)-one 5'-monophosphate deformylase (arfB, K14653).
- GTP <=> 7,8-Dihydroneopterin 2',3'-cyclic phosphate. Reaction R10348: GTP + H2O <=> 7,8-Dihydroneopterin 2',3'-cyclic phosphate + Formate + Diphosphate [EC 3.5.4.39]. Catalysed by GTP cyclohydrolase IV (mptA, K17488).
- 7,8-Dihydroneopterin 2',3'-cyclic phosphate <=> Dihydroneopterin phosphate. Reaction R10344: 7,8-Dihydroneopterin 2',3'-cyclic phosphate + H2O <=> Dihydroneopterin phosphate [EC 3.1.4.56]. Catalysed by 7,8-dihydroneopterin 2',3'-cyclic phosphate phosphodiesterase (mptB, K17487).
- Dihydroneopterin phosphate <=> 6-(Hydroxymethyl)-7,8-dihydropterin. Reaction R11718: Dihydroneopterin phosphate <=> 6-(Hydroxymethyl)-7,8-dihydropterin + Glycolaldehyde phosphate [EC 4.1.2.59]. Catalysed by dihydroneopterin phosphate aldolase (K22102).
- 7,8-Dihydroneopterin 2',3'-cyclic phosphate <=> 7,8-Dihydroneopterin 2'-phosphate. Reaction R10345: 7,8-Dihydroneopterin 2',3'-cyclic phosphate + H2O <=> 7,8-Dihydroneopterin 2'-phosphate [EC 3.1.4.56]. Catalysed by 7,8-dihydroneopterin 2',3'-cyclic phosphate phosphodiesterase (mptB, K17487).
- GTP <=> dGTP. Reaction R11633: GTP + Formate <=> dGTP + CO2 + H2O [EC 1.1.98.6]. Catalysed by ribonucleoside-triphosphate reductase (formate) (nrdD, K21636).
- Dihydrofolate <=> Folate. Reaction R02235: Dihydrofolate + NAD+ <=> Folate + NADH + H+ [EC 1.5.1.3]. Catalysed by dihydrofolate reductase (DHFR, folA, K00287); dihydrofolate reductase / thymidylate synthase (DHFR-TS, K13998); dihydrofolate reductase (trimethoprim resistance protein) (dfrA1, dhfr, K18589); dihydrofolate reductase (trimethoprim resistance protein) (dfrA12, dhfr, K18590); dihydrofolate reductase (trimethoprim resistance protein) (dfrD, dhfr, K18591); dihydrofolate reductase (trimethoprim resistance protein) (dfrA10, dfr10, K19643); dihydrofolate reductase (trimethoprim resistance protein) (dfrA19, dfrA18, K19644).
- Folate <=> Tetrahydrofolate. Reaction R00937: Tetrahydrofolate + 2 NAD+ <=> Folate + 2 NADH + 2 H+ [EC 1.5.1.3]. Catalysed by dihydrofolate reductase (DHFR, folA, K00287); dihydrofolate reductase / thymidylate synthase (DHFR-TS, K13998); dihydrofolate reductase (trimethoprim resistance protein) (dfrA1, dhfr, K18589); dihydrofolate reductase (trimethoprim resistance protein) (dfrA12, dhfr, K18590); dihydrofolate reductase (trimethoprim resistance protein) (dfrD, dhfr, K18591); dihydrofolate reductase (trimethoprim resistance protein) (dfrA10, dfr10, K19643); dihydrofolate reductase (trimethoprim resistance protein) (dfrA19, dfrA18, K19644).
- Tetrahydrofolate <=> 10-Formyltetrahydrofolate. Reaction R00941: 10-Formyltetrahydrofolate + NADP+ + H2O <=> Tetrahydrofolate + CO2 + NADPH + H+ [EC 1.5.1.6]. Catalysed by formyltetrahydrofolate dehydrogenase (ALDH1L, K00289).
- Tetrahydrofolate <=> 10-Formyltetrahydrofolate. Reaction R00944: 10-Formyltetrahydrofolate + H2O <=> Formate + Tetrahydrofolate [EC 3.5.1.10]. Catalysed by formyltetrahydrofolate deformylase (purU, K01433).
- Tetrahydrofolate <=> 5,10-Methylenetetrahydrofolate. Reaction R01225: 5,10-Methylenetetrahydrofolate + D-Alanine + H2O <=> Tetrahydrofolate + 2-Methylserine [EC 2.1.2.7]. Enzyme: D-alanine 2-hydroxymethyltransferase.
- 5,10-Methylenetetrahydrofolate <=> 5-Methyltetrahydrofolate. Reaction R01217: 5,10-Methylenetetrahydrofolate + 2 Reduced ferredoxin + 2 H+ <=> 5-Methyltetrahydrofolate + 2 Oxidized ferredoxin [EC 1.5.7.1]. Enzyme: methylenetetrahydrofolate reductase (ferredoxin).
- 5,10-Methylenetetrahydrofolate <=> 5-Methyltetrahydrofolate. Reaction R01224: 5-Methyltetrahydrofolate + NADP+ <=> 5,10-Methylenetetrahydrofolate + NADPH + H+ [EC 1.5.1.20, 1.5.1.53]. Catalysed by methylenetetrahydrofolate reductase (NADPH) (MTHFR, K25004); methylenetetrahydrofolate reductase [NAD(P)H] (K25009).
- Tetrahydrofolate <=> 5,10-Methylenetetrahydrofolate. Reaction R01669: 5,10-Methylenetetrahydrofolate + H2O + dCMP <=> Tetrahydrofolate + 5-Hydroxymethyldeoxycytidylate [EC 2.1.2.8]. Enzyme: deoxycytidylate 5-hydroxymethyltransferase.
- Tetrahydrofolate <=> 5-Formiminotetrahydrofolate. Reaction R02729: 5-Formiminotetrahydrofolate + Glycine <=> Tetrahydrofolate + N-Formiminoglycine [EC 2.1.2.4]. Enzyme: glycine formimidoyltransferase.
- Tetrahydrofolate <=> Folinic acid. Reaction R03189: Folinic acid + L-Glutamate <=> Tetrahydrofolate + N-Formyl-L-glutamate [EC 2.1.2.5]. Catalysed by glutamate formiminotransferase / 5-formyltetrahydrofolate cyclo-ligase (fctD, K00603); glutamate formiminotransferase / formiminotetrahydrofolate cyclodeaminase (FTCD, K13990).
- Folinic acid <=> 5,10-Methenyltetrahydrofolate. Reaction R02301: ATP + Folinic acid + H+ <=> ADP + Orthophosphate + 5,10-Methenyltetrahydrofolate [EC 6.3.3.2]. Catalysed by glutamate formiminotransferase / 5-formyltetrahydrofolate cyclo-ligase (fctD, K00603); 5-formyltetrahydrofolate cyclo-ligase (MTHFS, K01934).
- 5,10-Methenyltetrahydrofolate <=> 5-Formiminotetrahydrofolate. Reaction R02302: 5-Formiminotetrahydrofolate + H+ <=> 5,10-Methenyltetrahydrofolate + Ammonia [EC 4.3.1.4]. Catalysed by formiminotetrahydrofolate cyclodeaminase (K01746); glutamate formiminotransferase / formiminotetrahydrofolate cyclodeaminase (FTCD, K13990).
- Tetrahydrofolate <=> 10-Formyltetrahydrofolate. Reaction R03940: L-Methionyl-tRNA + 10-Formyltetrahydrofolate <=> Tetrahydrofolate + N-Formylmethionyl-tRNA [EC 2.1.2.9]. Catalysed by methionyl-tRNA formyltransferase (MTFMT, fmt, K00604).
- Tetrahydrofolate <=> 5,10-Methenyltetrahydrofolate. Reaction R04326: 5'-Phosphoribosylglycinamide + 5,10-Methenyltetrahydrofolate + H2O <=> 5'-Phosphoribosyl-N-formylglycinamide + Tetrahydrofolate [EC 2.1.2.2]. Catalysed by phosphoribosylglycinamide formyltransferase (K00601); phosphoribosylglycinamide/phosphoribosylaminoimidazolecarboxamide formyltransferase (purNH, K01492); phosphoribosylglycinamide formyltransferase 1 (purN, K11175); phosphoribosylamine--glycine ligase / phosphoribosylglycinamide formyltransferase / phosphoribosylformylglycinamidine cyclo-ligase (GART, K11787).
- Folate <=> Tetrahydrofolate. Reaction R00940: Tetrahydrofolate + 2 NADP+ <=> Folate + 2 NADPH + 2 H+ [EC 1.5.1.3]. Catalysed by dihydrofolate reductase (DHFR, folA, K00287); dihydrofolate reductase / thymidylate synthase (DHFR-TS, K13998); dihydrofolate reductase (trimethoprim resistance protein) (dfrA1, dhfr, K18589); dihydrofolate reductase (trimethoprim resistance protein) (dfrA12, dhfr, K18590); dihydrofolate reductase (trimethoprim resistance protein) (dfrD, dhfr, K18591); dihydrofolate reductase (trimethoprim resistance protein) (dfrA10, dfr10, K19643); dihydrofolate reductase (trimethoprim resistance protein) (dfrA19, dfrA18, K19644).
- Dihydrofolate <=> Folate. Reaction R02236: Dihydrofolate + NADP+ <=> Folate + NADPH + H+ [EC 1.5.1.3]. Catalysed by dihydrofolate reductase (DHFR, folA, K00287); dihydrofolate reductase / thymidylate synthase (DHFR-TS, K13998); dihydrofolate reductase (trimethoprim resistance protein) (dfrA1, dhfr, K18589); dihydrofolate reductase (trimethoprim resistance protein) (dfrA12, dhfr, K18590); dihydrofolate reductase (trimethoprim resistance protein) (dfrD, dhfr, K18591); dihydrofolate reductase (trimethoprim resistance protein) (dfrA10, dfr10, K19643); dihydrofolate reductase (trimethoprim resistance protein) (dfrA19, dfrA18, K19644).
- L-Methionine <=> 4-Methylthio-2-oxobutanoic acid. Reaction R00648: L-Methionine + H2O + Oxygen <=> 4-Methylthio-2-oxobutanoic acid + Ammonia + Hydrogen peroxide [EC 1.4.3.2]. Catalysed by L-amino-acid oxidase (IL4I1, K03334).
- L-Methionine <=> Methanethiol. Reaction R00651: O-Acetyl-L-homoserine + Methanethiol <=> L-Methionine + Acetate [EC 2.5.1.49]. Catalysed by O-acetylhomoserine (thiol)-lyase (metY, K01740).
- Methanethiol <=> Hydrogen sulfide. Reaction R01851: Methanethiol + Oxygen + H2O <=> Hydrogen sulfide + Formaldehyde + Hydrogen peroxide [EC 1.8.3.4]. Catalysed by methanethiol oxidase (SELENBP1, K17285).
- Hydrogen sulfide <=> Thiosulfate. Reaction R10149: Thiosulfate + Menaquinol <=> Sulfite + Hydrogen sulfide + Menaquinone [EC 1.8.5.5]. Catalysed by thiosulfate reductase / polysulfide reductase chain A (phsA, psrA, K08352); thiosulfate reductase electron transport protein (phsB, K08353); thiosulfate reductase cytochrome b subunit (phsC, K08354).
- Thiosulfate <=> Sulfite. Reaction R01931: Thiosulfate + Cyanide ion <=> Sulfite + Thiocyanate [EC 2.8.1.1]. Catalysed by thiosulfate/3-mercaptopyruvate sulfurtransferase (TST, MPST, K01011); thiosulfate sulfurtransferase (glpE, K02439); thiosulfate sulfurtransferase (pspE, K03972).
- Sulfite <=> Sulfate. Reaction R00528: Sulfite + H2O + 2 Ferricytochrome c <=> Sulfate + 2 Ferrocytochrome c + 2 H+ [EC 1.8.2.1]. Catalysed by sulfite dehydrogenase (cytochrome) subunit B (sorB, K00386); sulfite dehydrogenase (cytochrome) subunit A (sorA, K05301).
- Sulfate <=> Adenylyl sulfate. Reaction R00530: ADP + Sulfate <=> Orthophosphate + Adenylyl sulfate [EC 2.7.7.5]. Catalysed by sulfate adenylyltransferase (ADP) / ATP adenylyltransferase (APA1_2, K00988); sulfate adenylyltransferase (ADP) / adenylylsulfatase (HINT4, K22966).
- Adenylyl sulfate <=> P1,P4-Bis(5'-adenosyl)tetraphosphate. Reaction R01618: Adenylyl sulfate + ATP <=> Sulfate + P1,P4-Bis(5'-adenosyl)tetraphosphate [EC 2.7.7.53]. Catalysed by sulfate adenylyltransferase (ADP) / ATP adenylyltransferase (APA1_2, K00988); ATP adenylyltransferase (K19710).
- P1,P4-Bis(5'-adenosyl)tetraphosphate <=> ADP. Reaction R00125: P1,P4-Bis(5'-adenosyl)tetraphosphate + H2O <=> 2 ADP [EC 3.6.1.41]. Catalysed by bis(5'-nucleosyl)-tetraphosphatase (symmetrical) (apaH, K01525); bis(5'-nucleosyl)-tetraphosphatase (symmetrical) (yqeK, K28933).
- ADP <=> AMP. Reaction R00122: ADP + H2O <=> AMP + Orthophosphate [EC 3.6.1.5]. Catalysed by apyrase (ENTPD1_3_8, CD39, K01510); apyrase (APY, K14641); Golgi apyrase (YND1, K14642).
- AMP <=> Adenine. Reaction R00182: AMP + H2O <=> Adenine + D-Ribose 5-phosphate [EC 3.2.2.4]. Catalysed by AMP nucleosidase (amn, K01241); pyrimidine/purine-5'-nucleotide nucleosidase (ppnN, K06966).
- AMP <=> Adenosine. Reaction R00185: ATP + Adenosine <=> ADP + AMP [EC 2.7.1.20, 2.7.1.74]. Catalysed by adenosine kinase (ADK, adoK, K00856).
- Adenosine <=> Adenine. Reaction R01245: Adenosine + H2O <=> Adenine + D-Ribose [EC 3.2.2.1, 3.2.2.7]. Catalysed by purine nucleosidase (K01239).
- Adenosine <=> Adenine. Reaction R01561: Adenosine + Orthophosphate <=> Adenine + alpha-D-Ribose 1-phosphate [EC 2.4.2.1]. Catalysed by purine-nucleoside phosphorylase (punA, PNP, K03783); purine-nucleoside phosphorylase (deoD, K03784); purine-nucleoside/S-methyl-5'-thioadenosine phosphorylase / adenosine deaminase (LACC1, yfiH, K05810); purine/pyrimidine-nucleoside phosphorylase (ppnP, K09913).
- AMP <=> Adenine. Reaction R00190: AMP + Diphosphate <=> Adenine + 5-Phospho-alpha-D-ribose 1-diphosphate [EC 2.4.2.7, 2.4.2.8]. Catalysed by adenine phosphoribosyltransferase (APRT, apt, K00759).
- P1,P4-Bis(5'-adenosyl)tetraphosphate <=> ADP. Reaction R00126: ADP + ATP <=> Orthophosphate + P1,P4-Bis(5'-adenosyl)tetraphosphate [EC 2.7.7.53]. Catalysed by sulfate adenylyltransferase (ADP) / ATP adenylyltransferase (APA1_2, K00988); ATP adenylyltransferase (K19710).
- P1,P4-Bis(5'-adenosyl)tetraphosphate <=> ATP. Reaction R00184: P1,P4-Bis(5'-adenosyl)tetraphosphate + H2O <=> ATP + AMP [EC 3.6.1.17, 3.6.1.61]. Catalysed by bis(5'-nucleosidyl)-tetraphosphatase (NUDT2, K01518); diadenosine hexaphosphate hydrolase (ATP-forming) (ndx1, K18445).
- ATP <=> AMP. Reaction R00087: ATP + H2O <=> AMP + Diphosphate [EC 3.6.1.8, 3.6.1.9, 4.2.1.186]. Catalysed by ectonucleotide pyrophosphatase/phosphodiesterase family member 1/3 (ENPP1_3, CD203, K01513); nucleoside triphosphate diphosphatase (mazG, K04765).
- ATP <=> 3',5'-Cyclic AMP. Reaction R00089: ATP <=> 3',5'-Cyclic AMP + Diphosphate [EC 4.6.1.1]. Catalysed by adenylate cyclase (K01768); adenylate cyclase, class 1 (cyaA, K05851); adenylate cyclase, class 2 (cyaB, K05873); adenylate cyclase 1 (ADCY1, K08041); adenylate cyclase 2 (ADCY2, K08042); adenylate cyclase 3 (ADCY3, K08043); adenylate cyclase 4 (ADCY4, K08044); adenylate cyclase 5 (ADCY5, K08045); adenylate cyclase 6 (ADCY6, K08046); adenylate cyclase 7 (ADCY7, K08047); adenylate cyclase 8 (ADCY8, K08048); adenylate cyclase 9 (ADCY9, K08049); anthrax edema toxin adenylate cyclase (cyaA, K11029); adenylate cyclase 10 (ADCY10, K11265).
- 3',5'-Cyclic AMP <=> AMP. Reaction R00191: 3',5'-Cyclic AMP + H2O <=> AMP [EC 3.1.4.17, 3.1.4.53]. Catalysed by 3',5'-cyclic-nucleotide phosphodiesterase (cpdP, K01120); 3',5'-cyclic-AMP phosphodiesterase (cpdA, K03651); cAMP-specific phosphodiesterase 4 (PDE4, K13293); cAMP-specific phosphodiesterase (PDEB2, PDE2B, K13294); cGMP-inhibited 3',5'-cyclic phosphodiesterase B (PDE3B, K13296); dual 3',5'-cyclic-AMP and -GMP phosphodiesterase 11 (PDE11, K13298); calcium/calmodulin-dependent 3',5'-cyclic nucleotide phosphodiesterase (PDE1, K13755); cGMP-dependent 3',5'-cyclic phosphodiesterase (PDE2A, K18283); high affinity cAMP-specific 3',5'-cyclic phosphodiesterase 7 (PDE7, K18436); high affinity cAMP-specific and IBMX-insensitive 3',5'-cyclic phosphodiesterase 8 (PDE8, K18437); cAMP and cAMP-inhibited cGMP 3',5'-cyclic phosphodiesterase 10 (PDE10, K18438); cGMP-inhibited 3',5'-cyclic phosphodiesterase A (PDE3A, K19021); 3',5'-cyclic-nucleotide phosphodiesterase (K07097).
- ATP <=> dATP. Reaction R02014: dATP + Thioredoxin disulfide + H2O <=> ATP + Thioredoxin [EC 1.17.4.2]. Catalysed by ribonucleotide reductase, class II (nrdJ, K00524); ribonucleoside-triphosphate reductase (thioredoxin) (rtpR, K00527).
- dATP <=> dADP. Reaction R01138: dATP + Pyruvate <=> dADP + Phosphoenolpyruvate [EC 2.7.1.40]. Catalysed by pyruvate kinase (PK, pyk, K00873); pyruvate kinase isozymes R/L (PKLR, K12406).
- dADP <=> dAMP. Reaction R01547: ATP + dAMP <=> ADP + dADP [EC 2.7.4.11, 2.7.4.3]. Catalysed by adenylate kinase (adk, AK, K00939); adenylate kinase (AK6, FAP7, K18532); adenylate/nucleoside-diphosphate kinase (AK9, K18533).
- dAMP <=> Deoxyadenosine. Reaction R02088: dAMP + H2O <=> Deoxyadenosine + Orthophosphate [EC 3.1.3.5, 3.1.3.89]. Catalysed by 5'-nucleotidase (K01081); 5'-nucleotidase (nagD, K02566); 5'/3'-nucleotidase (surE, K03787); 5'-nucleotidase (yfdR, K06952); 5'-deoxynucleotidase (YGK1, HDDC2, K07023); 2',3'-cyclic-nucleotide 2'-phosphodiesterase / 3'-nucleotidase / 5'-nucleotidase (yfkN, K08693); 5'-deoxynucleotidase (yfbR, K08722); 5'-nucleotidase / UDP-sugar diphosphatase (ushA, K11751); 5'-nucleotidase (NT5E, CD73, K19970).
- Deoxyadenosine <=> Deoxyinosine. Reaction R02556: Deoxyadenosine + H2O <=> Deoxyinosine + Ammonia [EC 3.5.4.4]. Catalysed by adenosine deaminase (add, ADA, K01488); adenosine deaminase CECR1 (CECR1, ADA2, K19572).
- Deoxyadenosine <=> Adenine. Reaction R02557: Deoxyadenosine + Orthophosphate <=> Adenine + 2-Deoxy-D-ribose 1-phosphate [EC 2.4.2.1]. Catalysed by purine-nucleoside phosphorylase (punA, PNP, K03783); purine-nucleoside phosphorylase (deoD, K03784).
- dAMP <=> Deoxyadenosine. Reaction R02089: ATP + Deoxyadenosine <=> ADP + dAMP [EC 2.7.1.145, 2.7.1.76]. Catalysed by deoxycitidine/deoxyadenosine/deoxyguanosine kinase (DCK, K00893); deoxynucleoside kinase (dnk, K05961); deoxyadenosine kinase (dak, K10353); deoxyadenosine/deoxycytidine kinase (dck, K15519).
- ATP <=> dATP. Reaction R11634: ATP + Formate <=> dATP + CO2 + H2O [EC 1.1.98.6]. Catalysed by ribonucleoside-triphosphate reductase (formate) (nrdD, K21636).
- Sulfate <=> Adenylyl sulfate. Reaction R00531: Adenylyl sulfate + H2O <=> AMP + Sulfate [EC 3.6.2.1]. Catalysed by sulfate adenylyltransferase (ADP) / adenylylsulfatase (HINT4, K22966).
- Sulfite <=> Sulfate. Reaction R00533: Sulfite + Oxygen + H2O <=> Sulfate + Hydrogen peroxide [EC 1.8.3.1]. Catalysed by sulfite oxidase (SUOX, K00387).
- Sulfite <=> Hydrogen sulfide. Reaction R10146: Sulfite + 3 NADH + 3 H+ <=> Hydrogen sulfide + 3 NAD+ + 3 H2O. Catalysed by anaerobic sulfite reductase subunit C (asrC, K00385); anaerobic sulfite reductase subunit A (asrA, K16950); anaerobic sulfite reductase subunit B (asrB, K16951).
- Hydrogen sulfide <=> Sulfur. Reaction R10419: Hydrogen sulfide + NAD+ <=> Sulfur + NADH + H+ [EC 1.8.1.18]. Catalysed by CoA-dependent NAD(P)H sulfur oxidoreductase (CoADR, K18367).
- Sulfur <=> Hydrogen sulfide. Reaction R07365: 4 Sulfur + 4 H2O + Oxygen <=> 2 Hydrogen sulfide + 2 Sulfite [EC 1.13.11.55]. Catalysed by sulfur oxygenase/reductase (sor, K16952).
- Hydrogen sulfide <=> Sulfur. Reaction R10438: Hydrogen sulfide + NADP+ <=> Sulfur + NADPH + H+ [EC 1.8.1.18]. Catalysed by CoA-dependent NAD(P)H sulfur oxidoreductase (CoADR, K18367).
- Hydrogen sulfide <=> S-Sulfanylglutathione. Reaction R11929: Hydrogen sulfide + Glutathione + Quinone <=> S-Sulfanylglutathione + Hydroquinone [EC 1.8.5.8]. Catalysed by eukaryotic sulfide quinone oxidoreductase (SQOR, K22470).
- S-Sulfanylglutathione <=> Sulfite. Reaction R08678: S-Sulfanylglutathione + Oxygen + H2O <=> Glutathione + Sulfite [EC 1.13.11.18]. Catalysed by sulfur dioxygenase (ETHE1, K17725).
- Sulfite <=> Sulfate. Reaction R11487: Sulfite + Quinone + H2O <=> Sulfate + Hydroquinone [EC 1.8.5.6]. Catalysed by sulfite dehydrogenase (quinone) subunit SoeA (soeA, K21307); sulfite dehydrogenase (quinone) subunit SoeB (soeB, K21308); sulfite dehydrogenase (quinone) subunit SoeC (soeC, K21309).
- Methanethiol <=> Dimethyl sulfide. Reaction R09786: Dimethyl sulfide + Oxygen + NADH + H+ <=> Methanethiol + Formaldehyde + NAD+ + H2O [EC 1.14.13.131]. Catalysed by dimethyl-sulfide monooxygenase (dmoA, K16967).
- Dimethyl sulfide <=> Dimethyl sulfoxide. Reaction R09500: Dimethyl sulfide + 2 Ferricytochrome c2 + H2O <=> Dimethyl sulfoxide + 2 Ferrocytochrome c2 + 2 H+ [EC 1.8.2.4]. Catalysed by dimethylsulfide dehydrogenase subunit alpha (ddhA, K16964); dimethylsulfide dehydrogenase subunit beta (ddhB, K16965); dimethylsulfide dehydrogenase subunit gamma (ddhC, K16966).
- Dimethyl sulfoxide <=> Dimethyl sulfone. Reaction R09498: Dimethyl sulfoxide + H2O + NAD+ <=> Dimethyl sulfone + NADH + H+ [EC 1.8.1.17]. Enzyme: dimethylsulfone reductase.
- Dimethyl sulfone <=> Methanesulfonic acid. Reaction R10203: Dimethyl sulfone + 2 Reduced FMN + 2 Oxygen <=> Methanesulfonic acid + Formaldehyde + 2 FMN + 2 H2O [EC 1.14.14.35]. Catalysed by dimethylsulfone monooxygenase (sfnG, K17228).
- Methanesulfonic acid <=> Sulfite. Reaction R09513: Methanesulfonic acid + NADH + H+ + Oxygen <=> Formaldehyde + NAD+ + Sulfite + H2O [EC 1.14.13.111]. Catalysed by toluene monooxygenase system ferredoxin subunit (tmoC, tbuB, K15762); toluene monooxygenase electron transfer component (tmoF, tbuC, K15765); methanesulfonate monooxygenase subunit alpha (msmA, K16968); methanesulfonate monooxygenase subunit beta (msmB, K16969).
- Methanesulfonic acid <=> Sulfite. Reaction R10206: Methanesulfonic acid + Reduced FMN + Oxygen <=> FMN + Sulfite + H2O + Formaldehyde [EC 1.14.14.34, 1.14.14.5]. Catalysed by FMN reductase (ssuE, msuE, K00299); alkanesulfonate monooxygenase (ssuD, msuD, K04091).
- Dimethyl sulfide <=> Dimethyl sulfoxide. Reaction R09501: Dimethyl sulfide + Menaquinone + H2O <=> Dimethyl sulfoxide + Menaquinol [EC 1.8.5.3]. Catalysed by dimethyl sulfoxide reductase iron-sulfur subunit (dmsB, K00184); dimethyl sulfoxide reductase membrane subunit (dmsC, K00185); anaerobic dimethyl sulfoxide reductase subunit A (dmsA, K07306); anaerobic dimethyl sulfoxide reductase subunit B (dmsB, K07307); anaerobic dimethyl sulfoxide reductase subunit C (dmsC, K07308).
- Methanethiol <=> 2-(Methylthio)ethanesulfonate. Reaction R09997: Methanethiol + Coenzyme M <=> 2-(Methylthio)ethanesulfonate + Hydrogen sulfide [EC 2.1.1.251]. Catalysed by methylthiol:coenzyme M methyltransferase (mtsA, K16954); methylated-thiol--corrinoid protein (mtsB, K16955).
- Methanethiol <=> Dimethyl sulfide. Reaction R11546: S-Adenosyl-L-methionine + Methanethiol <=> S-Adenosyl-L-homocysteine + Dimethyl sulfide [EC 2.1.1.334]. Catalysed by methanethiol S-methyltransferase (mddA, K21310).
- L-Methionine <=> Methanethiol. Reaction R00654: L-Methionine + H2O <=> Methanethiol + Ammonia + 2-Oxobutanoate [EC 4.4.1.11]. Catalysed by methionine-gamma-lyase (K01761).
- Reaction R00655: L-Methionine <=> D-Methionine [EC 5.1.1.2]. Enzyme: methionine racemase.
- D-Methionine <=> 4-Methylthio-2-oxobutanoic acid. Reaction R03001: D-Methionine + Pyruvate <=> 4-Methylthio-2-oxobutanoic acid + L-Alanine [EC 2.6.1.41]. Enzyme: D-methionine---pyruvate transaminase.
- L-Methionine <=> L-Methionine S-oxide. Reaction R02025: L-Methionine + Thioredoxin disulfide + H2O <=> L-Methionine S-oxide + Thioredoxin [EC 1.8.4.13, 1.8.4.14]. Catalysed by L-methionine (R)-S-oxide reductase (msrC, K08968).
- L-Methionine <=> 4-Methylthio-2-oxobutanoic acid. Reaction R12055: L-Methionine + Indolepyruvate <=> 4-Methylthio-2-oxobutanoic acid + L-Tryptophan [EC 2.6.1.-]. Catalysed by aromatic aminotransferase (ISS1, VAS1, K00837).
- Reaction R12718: S-Methyl-5-thio-D-ribulose 1-phosphate <=> S-Methyl-1-thio-D-xylulose 5-phosphate [EC 5.3.3.23]. Catalysed by S-methyl-5-thioribulose 1-phosphate isomerase (rlp, K25035).
- Reaction R12751: S-Methyl-1-thio-D-xylulose 5-phosphate <=> Methanethiol.
- S-Methyl-1-thio-D-xylulose 5-phosphate <=> 1-Deoxy-D-xylulose 5-phosphate. Reaction R12946: S-Methyl-1-thio-D-xylulose 5-phosphate + Glutathione <=> 1-Deoxy-D-xylulose 5-phosphate + S-(Methylsulfanyl)glutathione [EC 2.8.4.6]. Catalysed by S-methyl-1-thioxylulose 5-phosphate methylthiotransferase (cupin, K01767).
